Wang2016/3 - oncolytic efficacy of M1 virus-SN model (BioModels BIOMD0000000782)

Organism: Homo sapiens
Publication: PMID 26976483
Annotated as: NCIT:C62713, GO:0002418

The paper describes a basic model of oncolytic virotherapy. Created by COPASI 4.25 (Build 207)
This model is described in the article: A mathematical model verifying potent oncolytic efficacy of M1 virus Zizi Wang, Zhiming Guo, Huaqin Peng Mathematical Biosciences 276 (2016) 19–27
Abstract: Motivated by the latest findings in a recent medical experiment [19] which identify a naturally occurring alphavirus (M1) as a novel selective killer targeting zinc-finger antiviral protein (ZAP)-deficient cancer cells, we propose a mathematical model to illustrate the growth of normal cells, tumor cells and the M1 virus with limited nutrient. In order to better understand biological mechanisms, we discuss two cases of the model: without competition and with competition. In the first part, the explicit threshold condi- tions for the persistence of normal cells (or tumor cells) is obtained accompanying with the biological explanations. The second part indicates that when competing with tumor cells, the normal cells will ex- tinct if M1 virus is ignored; Whereas, when M1 virus is considered, the growth trend of normal cells is similar to the one without competition. And by using uniformly strong repeller theorem, the minimum effective dosage of medication is explicitly found which is not reported in [19]. Furthermore, numerical simulations and corresponding biological interpretations are given to support our results.

Compartments: tme (size 1) NCIT:C94498

Species
- S: initial 0.1; NCIT:C1814. nutrient =0.1/0.5/0.5
- N: initial 0.2; CL:0000000. normal cell =0.2/0.8/0.8

Reactions
1. nutrient supply: (nothing) => S
   rate = tme * Constant_flux__irreversible(a)
2. nutrient decay: S => (nothing)
   rate = tme * d * S
3. nutrient consumption: S => (nothing)
   modifier: N (raises the rate)
   rate = tme * decrease(u1, S, N)
4. normal cell growth: (nothing) => N
   modifier: S (raises the rate)
   rate = tme * growth(r1, S, N, u1)
5. normal cell death: N => (nothing)
   rate = tme * death(d, e1, N)

Rules and equations
- Q1 = a * r1 * u1 / (d * (d + e1))

Functions
- Constant_flux__irreversible(v) = v
- death(d, e, sub) = (d + e) * sub
- decrease(u, sub, mod) = u * sub * mod
- growth(r, mod, pro, u) = r * u * mod * pro

Parameters
a = 0.02 1; d = 0.02 1; u1 = 0.2 1; r1 = 0.8 1; e1 = 0.01 1